Organism: Rhizobium etli (strain CIAT 652)

Sub-pathway: LL-2,6-diaminopimelate from (S)-tetrahydrodipicolinate (succinylase route)
Step 1 of 3: 2,3,4,5-tetrahydropyridine-2,6-dicarboxylate N-succinyltransferase, gene dapD (RHECIAT_CH0000461), UniProt B3PZG1, EC 2.3.1.117
  (S)-2,3,4,5-tetrahydrodipicolinate + succinyl-CoA + H2O = (S)-2-succinylamino-6-oxoheptanedioate + CoA [RHEA:17325]
  Location: Cytoplasm
  Evidence for the pathway: by sequence model

Pathway: L-lysine biosynthesis via DAP pathway (amino-acid biosynthesis) in Rhizobium etli (strain CIAT 652).
